UDP-alpha-D-galactofuranose:beta-D-galactofuranoside beta-1,5-galactofuranosyltransferase (configuration-inverting)
KEGG reaction R13372

Equation
UDP-alpha-D-galactofuranose + beta-D-Galactofuranoside <=> UDP + beta-D-Galf-(1->5)-beta-D-galactofuranoside

Compounds
- UDP (C00015, C9H14N2O12P2)
- UDP-alpha-D-galactofuranose (C03733, C15H24N2O17P2)
- beta-D-Galactofuranoside (C22957, C6H11O6R)
- beta-D-Galf-(1->5)-beta-D-galactofuranoside (C22958, C12H21O11R)

Enzymes
- beta-galactofuranoside beta-1,5-galactofuranosyltransferase (EC 2.4.1.398)
